Pathway figure: Simplified schema graph of potential mechanisms through which RIC influences CBF
Paper: Effects of Remote Ischemic Conditioning on Cerebral Hemodynamics in Ischemic Stroke. Chen Qin, et al. Neuropsychiatr Dis Treat. 2020;16:283-299. PMC6988382, Figure 1
Text mining of the figure suggests these Homo sapiens genes: NOTCH2, NOTCH4, NOTCH1, NOTCH3, FLT1, FLT4, KDR, CAT, DYM

Caption: The simplified schema graph of potential mechanisms through which RIC influences CBF. The hypoxia induced by RIC upregulates the VEGF production, which activates VEGFR. Then, Dll-4 expression is induced and NCID is proteolytically cleaved to liberate an adjacent endothelial cell. NICD enters the nucleus and activates the transcription of Notch-responsive genes. The interaction between VEGF and the Notch signaling pathway plays a crucial role in angiogenesis. RIC can also induce the formation of three main gas molecules: NO, CO, and H2S. They can improve CBF by relaxing smooth muscle cells. RIC can also improve CBF by protecting cardiac function and NVU.Abbreviations: CAT, cysteine aminotransferase; CBF, cerebral blood flow; CO, carbon monoxide; Dll-4, Delta-like 4; EC, endothelial cell; eNOS, endothelial nitric oxide synthase; H2S, hydrogen sulfide; HO, heme oxygenase; I/R, ischemia/reperfusion; 3MST, 3-mercaptopyruvate sulfurtransferase; NCID, Notch intracellular domain; NO, nitric oxide; NVU, neurovascular unit; RIC, remote ischemic conditioning; SMC, smooth muscle cell; VEGF, vascular endothelial growth factor; VEGFR, vascular endothelial growth factor receptor.
